Organism: Rattus norvegicus
Source: iPTMnet
Note: the organism is that of the substrates

Substrates (phosphorylation sites) (1):
- Mapk12 (mitogen-activated protein kinase 12): T183 (UniProt); Y185 (UniProt); PMID 10438538

Enzyme: MAP2K6
